pyrroline-5-carboxylate reductase (Pyrroline-5-carboxylate reductase, PRO3, UniProt P32263)

Organism: Saccharomyces cerevisiae S288C
EC: 1.5.1.2
Copies in the complex: 10

Reactions catalysed
1-Pyrroline-5-carboxylic acid + Hydrogen Ion + NADPH => NADP + L-Proline
1-Pyrroline-5-carboxylic acid + 2 Hydrogen Ion + NADPH => NADP + L-Proline

Regulation
L-Proline inhibits (-) pyrroline-5-carboxylate reductase